Equation: N-terminal S-1,2-diacyl-sn-glyceryl-L-cysteinyl-[lipoprotein] + a glycerophospholipid = N-acyl-S-1,2-diacyl-sn-glyceryl-L-cysteinyl-[lipoprotein] + a 2-acyl-sn-glycero-3-phospholipid + H(+)
Left side:
- N-terminal S-1,2-diacyl-sn-glyceryl-L-cysteinyl-[lipoprotein]: GENERIC:14681; reactive part N-terminal S-1,2-diacyl-sn-glyceryl-L-cysteine (CHEBI:140656)
- a glycerophospholipid [1,2-diacyl-sn-glycero-3-phospholipid]: CHEBI:136912; formula C5H5O8PR3, charge -1; SMILES [1*]C(=O)OC[C@H](COP(=O)([O-])O[3*])OC([2*])=O
Right side:
- N-acyl-S-1,2-diacyl-sn-glyceryl-L-cysteinyl-[lipoprotein]: GENERIC:14684; reactive part N-acyl-(S-1,2-diacyl-sn-glyceryl)-L-cysteine residue (CHEBI:140657)
- a 2-acyl-sn-glycero-3-phospholipid: CHEBI:140660; formula C4H6O7PR2, charge -1; SMILES *OP(=O)([O-])OC[C@@H](CO)OC(*)=O
- H(+) [hydron]: CHEBI:15378; formula H, charge 1; SMILES [H+]
Reaction SMILES (left to right): *C(=O)OC[C@H](CSC[C@H]([NH3+])C(*)=O)OC(*)=O.[1*]C(=O)OC[C@H](COP(=O)([O-])O[3*])OC([2*])=O>>*C(=O)N[C@@H](CSC[C@@H](COC(*)=O)OC(*)=O)C(*)=O.*OP(=O)([O-])OC[C@@H](CO)OC(*)=O.[H+]
Status: approved, chemically balanced.

Enzymes curated in Swiss-Prot (92 proteins, 88 organisms):
- Escherichia coli (strain K12): lnt (P23930; experimental; PMID:21676878, PMID:28675161, PMID:28885614)
- Escherichia coli O6:H1 (strain CFT073 / ATCC 700928 / UPEC): lnt (Q8FJY4; experimental; PMID:28698362)
- Mycobacterium bovis (strain BCG / Pasteur 1173P2): lnt (A0A0H3M5A8; experimental; PMID:24093492)
- Mycobacterium tuberculosis (strain ATCC 25618 / H37Rv): ppm1 (O53493; experimental; PMID:19661058)
- Agrobacterium fabrum (strain C58 / ATCC 33970) (Agrobacterium tumefaciens (strain C58)): lnt (Q8UID7; by sequence model)
- Aquifex aeolicus (strain VF5): lnt (O67000; by sequence model)
- Azotobacter vinelandii (strain DJ / ATCC BAA-1303): lnt (C1DMW2; by sequence model)
- Bdellovibrio bacteriovorus (strain ATCC 15356 / DSM 50701 / NCIMB 9529 / HD100): lnt (P61032; by sequence model)
- Blochmanniella floridana: lnt (Q7VRA5; by sequence model)
- Bordetella bronchiseptica (strain ATCC BAA-588 / NCTC 13252 / RB50) (Alcaligenes bronchisepticus): lnt (Q7WMN7; by sequence model)
- Bordetella parapertussis (strain 12822 / ATCC BAA-587 / NCTC 13253): lnt (P61033; by sequence model)
- Bordetella pertussis (strain Tohama I / ATCC BAA-589 / NCTC 13251): lnt (P61034; by sequence model)
- Borreliella burgdorferi (strain ATCC 35210 / DSM 4680 / CIP 102532 / B31) (Borrelia burgdorferi): lnt (O51253; by sequence model)
- Bradyrhizobium diazoefficiens (strain JCM 10833 / BCRC 13528 / IAM 13628 / NBRC 14792 / USDA 110): lnt (Q89WA1; by sequence model)
- Brucella melitensis biotype 1 (strain ATCC 23456 / CCUG 17765 / NCTC 10094 / 16M): lnt (Q8YEA6; by sequence model)
- Brucella suis biovar 1 (strain 1330): lnt (Q8FXT9; by sequence model)
- Campylobacter jejuni subsp. jejuni serotype O:2 (strain ATCC 700819 / NCTC 11168): lnt (Q9PNJ9; by sequence model)
- Caulobacter vibrioides (strain ATCC 19089 / CIP 103742 / CB 15) (Caulobacter crescentus): lnt (Q9AC16; by sequence model)
- Chlamydia caviae (strain ATCC VR-813 / DSM 19441 / 03DC25 / GPIC) (Chlamydophila caviae): lnt (Q824Q5; by sequence model)
- Chlamydia muridarum (strain MoPn / Nigg): lnt (Q9PJK8; by sequence model)
- Chlamydia pneumoniae (Chlamydophila pneumoniae): lnt (Q9Z7Q1; by sequence model)
- Chlamydia trachomatis serovar D (strain ATCC VR-885 / DSM 19411 / UW-3/Cx): lnt (O84539; by sequence model)
- Chlorobaculum tepidum (strain ATCC 49652 / DSM 12025 / NBRC 103806 / TLS) (Chlorobium tepidum): lnt (Q8KCC4; by sequence model)
- Chromobacterium violaceum (strain ATCC 12472 / DSM 30191 / JCM 1249 / CCUG 213 / NBRC 12614 / NCIMB 9131 / NCTC 9757 / MK): lnt (Q7NQI3; by sequence model)
- Coxiella burnetii (strain RSA 493 / Nine Mile phase I): lnt (Q820B4; by sequence model)
- Escherichia coli O157:H7: lnt (Q8XBK2; by sequence model)
- Geobacter metallireducens (strain ATCC 53774 / DSM 7210 / GS-15): lnt (Q39T32; by sequence model)
- Geobacter sulfurreducens (strain ATCC 51573 / DSM 12127 / PCA): lnt (P61035; by sequence model)
- Gillisella ampelina (strain ATCC BAA-846 / DSM 112012 / S4) (Agrobacterium vitis): lnt (B9JZJ6; by sequence model)
- Gloeobacter violaceus (strain ATCC 29082 / PCC 7421): lnt (Q7NJV1; by sequence model)
- Haemophilus ducreyi (strain 35000HP / ATCC 700724): lnt (Q7VM56; by sequence model)
- Haemophilus influenzae (strain ATCC 51907 / DSM 11121 / KW20 / Rd): lnt (P44626; by sequence model)
- Helicobacter hepaticus (strain ATCC 51449 / 3B1): lnt (Q7VFP7; by sequence model)
- Helicobacter pylori (strain ATCC 700392 / 26695) (Campylobacter pylori): lnt (O24982; by sequence model)
- Helicobacter pylori (strain J99 / ATCC 700824) (Campylobacter pylori J99): lnt (Q9ZMQ0; by sequence model)
- Leptospira interrogans serogroup Icterohaemorrhagiae serovar Lai (strain 56601): lnt2 (Q8EYY4; by sequence model); lnt1 (Q8F724; by sequence model)
- Leptospira interrogans serogroup Icterohaemorrhagiae serovar copenhageni (strain Fiocruz L1-130): lnt2 (Q72MD8; by sequence model); lnt1 (Q72PB6; by sequence model)
- Mesorhizobium japonicum (strain LMG 29417 / CECT 9101 / MAFF 303099) (Mesorhizobium loti (strain MAFF 303099)): lnt (Q98BJ6; by sequence model)
- Methylococcus capsulatus (strain ATCC 33009 / NCIMB 11132 / Bath): lnt (Q608N5; by sequence model)
- Mycolicibacterium smegmatis (strain ATCC 700084 / mc(2)155) (Mycobacterium smegmatis): lnt (A0QZ13; by sequence model)
- Neisseria meningitidis serogroup A / serotype 4A (strain DSM 15465 / Z2491): lnt (Q9JVA8; by sequence model)
- Neisseria meningitidis serogroup B (strain ATCC BAA-335 / MC58): lnt (Q9K0A2; by sequence model)
- Nitrosomonas europaea (strain ATCC 19718 / CIP 103999 / KCTC 2705 / NBRC 14298): lnt (Q820C9; by sequence model)
- Nostoc sp. (strain PCC 7120 / SAG 25.82 / UTEX 2576): lnt (Q8YYI9; by sequence model)
- Parasynechococcus marenigrum (strain WH8102): lnt (Q7U5S4; by sequence model)
- Pasteurella multocida (strain Pm70): lnt (Q9CM14; by sequence model)
- Photobacterium profundum (strain SS9): lnt (Q6LNA1; by sequence model)
- Photorhabdus laumondii subsp. laumondii (strain DSM 15139 / CIP 105565 / TT01) (Photorhabdus luminescens subsp. laumondii): lnt (Q7N750; by sequence model)
- Prochlorococcus marinus (strain MIT 9313): lnt (Q7V8K1; by sequence model)
- Prochlorococcus marinus (strain SARG / CCMP1375 / SS120): lnt (Q7VAT8; by sequence model)
- Prochlorococcus marinus subsp. pastoris (strain CCMP1986 / NIES-2087 / MED4): lnt (Q7V0G7; by sequence model)
- Pseudomonas aeruginosa (strain ATCC 15692 / DSM 22644 / CIP 104116 / JCM 14847 / LMG 12228 / 1C / PRS 101 / PAO1): lnt (Q9ZI86; by sequence model)
- Pseudomonas aeruginosa (strain LESB58): lnt (B7V9D2; by sequence model)
- Pseudomonas aeruginosa (strain UCBPP-PA14): lnt (Q02SF2; by sequence model)
- Pseudomonas paraeruginosa (strain DSM 24068 / PA7) (Pseudomonas aeruginosa (strain PA7)): lnt (A6V0C5; by sequence model)
- Pseudomonas putida (strain ATCC 47054 / DSM 6125 / CFBP 8728 / NCIMB 11950 / KT2440): lnt (Q88DN4; by sequence model)
- Pseudomonas syringae pv. tomato (strain ATCC BAA-871 / DC3000): lnt (Q87VX7; by sequence model)
- Ralstonia nicotianae (strain ATCC BAA-1114 / GMI1000) (Ralstonia solanacearum): lnt (Q8Y210; by sequence model)
- Rhizobium etli (strain CIAT 652): lnt (B3PZB2; by sequence model)
- Rhizobium leguminosarum bv. trifolii (strain WSM2304): lnt (B5ZMX7; by sequence model)
- Rhizobium meliloti (strain 1021) (Ensifer meliloti) (Sinorhizobium meliloti): lnt (P58377; by sequence model)
- Rhizobium rhizogenes (strain K84 / ATCC BAA-868) (Agrobacterium radiobacter): lnt (B9J8B4; by sequence model)
- Rhodopirellula baltica (strain DSM 10527 / NCIMB 13988 / SH1): lnt (Q7UGJ8; by sequence model)
- Rhodopseudomonas palustris (strain ATCC BAA-98 / CGA009): lnt (P61036; by sequence model)
- Rickettsia bellii (strain RML369-C): lnt (Q1RH27; by sequence model)
- Rickettsia conorii (strain ATCC VR-613 / Malish 7): lnt (Q92IC5; by sequence model)
- Rickettsia felis (strain ATCC VR-1525 / URRWXCal2) (Rickettsia azadi): lnt (Q4ULZ6; by sequence model)
- Rickettsia prowazekii (strain Madrid E): lnt (Q9ZDG3; by sequence model)
- Rickettsia typhi (strain ATCC VR-144 / Wilmington): lnt (Q68X09; by sequence model)
- Salmonella typhi: lnt (Q8Z8G7; by sequence model)
- Salmonella typhimurium (strain LT2 / SGSC1412 / ATCC 700720): lnt (O87576; by sequence model)
- Shewanella oneidensis (strain ATCC 700550 / JCM 31522 / CIP 106686 / LMG 19005 / NCIMB 14063 / MR-1): lnt (Q8EHP1; by sequence model)
- Shigella flexneri: lnt (Q820C8; by sequence model)
- Sinorhizobium fredii (strain NBRC 101917 / NGR234): lnt (C3MF13; by sequence model)
- Sinorhizobium medicae (strain WSM419) (Ensifer medicae): lnt (Q52910; by sequence model)
- Synechocystis sp. (strain ATCC 27184 / PCC 6803 / Kazusa): lnt (P74055; by sequence model)
- Thermosynechococcus vestitus (strain NIES-2133 / IAM M-273 / BP-1): lnt (Q8DIC3; by sequence model)
- Thermotoga maritima (strain ATCC 43589 / DSM 3109 / JCM 10099 / NBRC 100826 / MSB8): lnt (Q9WZ43; by sequence model)
- Treponema denticola (strain ATCC 35405 / DSM 14222 / CIP 103919 / JCM 8153 / KCTC 15104): lnt1 (P61037; by sequence model); lnt2 (P61038; by sequence model)
- Treponema pallidum (strain DSM 117211 / Nichols): lnt1 (O83279; by sequence model); lnt2 (O83432; by sequence model)
- Verminephrobacter eiseniae (strain EF01-2): lnt (A1WJU9; by sequence model)
- Vibrio cholerae serotype O1 (strain ATCC 39315 / El Tor Inaba N16961): lnt (Q9KTE4; by sequence model)
- Vibrio parahaemolyticus serotype O3:K6 (strain RIMD 2210633): lnt (Q87RP8; by sequence model)
- Vibrio vulnificus (strain CMCP6): lnt (Q8DFE4; by sequence model)
- Vibrio vulnificus (strain YJ016): lnt (Q7MN04; by sequence model)
- Wigglesworthia glossinidia brevipalpis: lnt (Q8D2A8; by sequence model)
- Wolinella succinogenes (strain ATCC 29543 / DSM 1740 / CCUG 13145 / JCM 31913 / LMG 7466 / NCTC 11488 / FDC 602W) (Vibrio succinogenes): lnt (Q7MAR3; by sequence model)
- Yersinia pestis: lnt (Q8D124; by sequence model)

Literature: PMID:21676878, PMID:15513925, PMID:2032623

Enzyme classification: EC 2.3.1.269, apolipoprotein N-acyltransferase
Cross-references: EcoCyc RXN-17363; MetaCyc RXN-17363
Rhea entry RHEA:48228.
